Type: complex
Organism: Homo sapiens

Curated causal relations that act on it:
MMP2 (72 kDa type IV collagenase) up-regulates the activity of [this complex] by cleavage.
  Evidence (PMID 9211848): Induction of Cell Migration by Matrix Metalloprotease-2 Cleavage of [this complex] MMP2 cleaved the Ln-5 gamma2 subunit at residue 587, exposing a putative cryptic promigratory site on Ln-5 that triggers cell motility. This altered form of Ln-5 is found in tumors and in tissues undergoing remodeling, but not in quiescent tissues. Cleavage of Ln-5 by MMP2 and the resulting activation of the Ln-5 cryptic site may provide new targets for modulation of tumor cell invasion and tissue remodeling.

LAMA3 (Laminin subunit alpha-3) is a component of [this complex].
  Evidence (PMID 9211848): Like the other laminins (3), Ln-5 comprises three disul- fide-bonded subunits: a3, b3, and g2.

LAMB3 (Laminin subunit beta-3) is a component of [this complex].
  Evidence (PMID 9211848): Like the other laminins (3), Ln-5 comprises three disul- fide-bonded subunits: a3, b3, and g2.

LAMC2 (Laminin subunit gamma-2) is a component of [this complex].
  Evidence (PMID 9211848): Like the other laminins (3), Ln-5 comprises three disul- fide-bonded subunits: a3, b3, and g2.

Regulated entity: Laminin-5
Identifier: SIGNOR-C184
Members: LAMB3, LAMC2, LAMA3